RPL21P46 (Homo sapiens): relations recorded in Comparative Toxicogenomics Database

RPL21P46 is affected by chloropicrin [PMID 26352163].